Organisms with evidence: Entamoeba histolytica, Pyrococcus furiosus
Source: MetaCyc
The source copy stores no step order; order and directions below are inferred from shared metabolites.

Reactions in order:
1. coenzyme A + acetate + ATP <=> phosphate + acetyl-CoA + ADP (EC 6.2.1.13)
   enzyme: acetate-CoA ligase (ADP-forming) [Pyrococcus furiosus], encoded by acdA (PF1540) + acdB (PF1787)
2. acetyl-CoA + CO2 + 2 reduced ferredoxin [iron-sulfur] cluster + H+ <=> pyruvate + coenzyme A + 2 oxidized ferredoxin [iron-sulfur] cluster (EC 1.2.7.1)
   enzyme: pyruvate:ferredoxin oxidoreductase [Sulfolobus tokodaii], encoded by ST2300 (P72578); cofactors: a [4Fe-4S] iron-sulfur cluster, thiamine diphosphate, Mg2+
   enzyme: pyruvate synthase [Methanothermobacter thermautotrophicus], encoded by porA (MTH_1739) + porB (MTH_1738) + porC (MTH_1740) + porD (MTH_1740.1); cofactors: a [4Fe-4S] iron-sulfur cluster
   enzyme: pyruvate:ferredoxin oxidoreductase, gene not recorded; cofactors: thiamine diphosphate
   enzyme: pyruvate synthase, gene not recorded
   enzyme: pyruvate:ferredoxin oxidoreductase, gene not recorded (protein α subunit + β subunit); cofactors: a [4Fe-4S] iron-sulfur cluster, thiamine diphosphate; inhibited by coenzyme A (competitive)
   enzyme: pyruvate-ferredoxin oxidoreductase, gene not recorded
   enzyme: pyruvate:ferredoxin oxidoreductase [Thermotoga maritima], encoded by porA (TM_0017) + porB (TM_0018) + porC (TM_0015) + porD (TM_0016); cofactors: a [2Fe-2S] iron-sulfur cluster, a [4Fe-4S] iron-sulfur cluster, thiamine diphosphate; inhibited by nitrite
   enzyme: pyruvate:ferredoxin oxidoreductase [Trichomonas vaginalis], encoded by pfoA (Q27088); cofactors: a [4Fe-4S] iron-sulfur cluster, thiamine diphosphate; inhibited by acetyl-CoA (competitive)
   enzyme: pyruvate synthase [Clostridium acetobutylicum], encoded by pfoA (Q97GY6); cofactors: thiamine diphosphate; inhibited by coenzyme A
   enzyme: pyruvate-ferredoxin oxidoreductase, gene not recorded (protein pyruvate-ferredoxin oxidoreductase subunit); cofactors: thiamine, an iron-sulfur cluster
   enzyme: pyruvate:ferredoxin oxidoreductase [Hydrogenobacter thermophilus], encoded by porA (Q9LBF9) + porB (Q9LBF8) + porG (Q9LBF7) + porD (Q9LBG0)
   enzyme: pyruvate ferredoxin oxidoreductase, gene not recorded (protein pyruvate ferredoxin oxidoreductase α subunit + pyruvate ferredoxin oxidoreductase β subunit + pyruvate ferredoxin oxidoreductase δ subunit + pyruvate ferredoxin oxidoreductase γ subunit)
   enzyme: pyruvate:ferredoxin oxidoreductase, gene not recorded
   enzyme: pyruvate synthase [Pyrococcus furiosus], encoded by porG, porD, porB, porA
   enzyme: pyruvate synthase [Hydrogenobacter thermophilus], encoded by porE
   enzyme: pyruvate synthase [Methanococcus maripaludis], encoded by porD, porC, porB, porA
   enzyme: pyruvate synthase [Chlamydomonas reinhardtii], encoded by PFR1
3. pyruvate + L-glutamate <=> L-alanine + 2-oxoglutarate (EC 2.6.1.2)
   enzyme: alanine:2-oxoglutarate aminotransferase [Arabidopsis thaliana], encoded by AOAT1 (At1g23310), AOAT2 (At1g70580)
   enzyme: alanine transaminase, gene not recorded
   enzyme: glutamate—pyruvate aminotransferase [Escherichia coli], encoded by alaA (b2290), alaC (b2379); located in cytosol
   enzyme: alanine aminotransferase [Homo sapiens], encoded by GPT (P24298); cofactors: pyridoxal 5'-phosphate; located in cytosol
   enzyme: L-alanine:2-oxoglutarate aminotransferase [Arabidopsis thaliana], encoded by TAA1 (At1g70560); located in cytoplasm
   enzyme: glutamate—pyruvate aminotransferase, gene not recorded (protein glutamate—pyruvate aminotransferase AlaB)
   enzyme: alanine aminotransferase [Pyrococcus furiosus], encoded by aat (Q9P9M8)
   enzyme: alanine transaminase [Panicum miliaceum], encoded by AlaAT-2 (P34106)
   enzyme: alanine aminotransferase [Homo sapiens], encoded by GPT2 (Q8TD30); located in cytosol
   enzyme: alanine aminotransferase [Escherichia coli], encoded by alaB

Genes (21): acdA, acdB, ST2300, porA, porB, porC, porD, pfoA, porG, porE, PFR1, AOAT1, alaA, GPT, TAA1, aat, AlaAT-2, alaC, GPT2, AOAT2, alaB

Pathway name: pyruvate fermentation to acetate and alanine

Identifier: PWY-5096
Synonyms: modified Embden-Meyerhof pathway; Embden-Meyerhof-Parnas pathway; EMP pathway
Pathway class: Pyruvate Fermentation to Acetate
Sub-pathways: L-alanine degradation V (oxidative Stickland reaction)
Expected taxonomic range: Amoebozoa; Archaea
Key reactions: pyruvate synthase
References: PMID 11133967, 9783166, 9119024, 8530474, 8830684, 7721730, 13076, 16233230, 10762259

Summary:
Pyrococcus furiosus is a strict anaerobic archaeon, capable of utilizing pyruvate, sugars and complex organic compounds as carbon and energy sources. It is a facultative sulfur-reducing species that is able to grow in the absence of sulfur by fermentation of peptides, carbohydrates, and pyruvate. P. furiosus employs a modified glycolytic pathway for the catabolism of sugars, as shown in the pathway link. There are two ADP-dependent kinases, a glucokinase and a phosphofructokinase, and a tungsten-containing glyceraldehyde-3-phosphate ferredoxin oxidoreductase (GAPOR). GAPOR converts glyceraldehyde-3-phosphate into 3-phosphoglycerate in a single reaction. The main products of sugar fermentation are acetate, alanine, carbon dioxide, and hydrogen. [PMID 11133967, 9783166, 10762259, 9119024, 8530474, 8830684, 7721730]

Hydrogen is thought to be produced in the reactions involving GAPOR and pyruvate:ferredoxin oxidoreductase via coupled reactions with ferredoxin:NADP oxidoreductase and ferredoxin-dependent hydrogenase. However, the precise mechanism is not known. It has been postulated that the ferredoxin-dependent hydrogenase reaction generates oxidized ferredoxin for reuse by these enzymes. However, under conditions of high hydrogen pressure, hydrogenase activity is inhibited and alanine may be produced as a fermentation end product. Under these conditions, oxidation of reduced ferredoxin produced by GAPOR has been postulated to occur via ferredoxin:NADP oxidoreductase activity coupled with glutamate dehydrogenase and alanine aminotransferase reactions (in [PMID 11133967] and reviewed in [PMID 16233230]).

A similar pathway leading from pyruvate to acetate has also been described in the human parasite Entamoeba histolytica [PMID 13076].
